NVP-BHG712
Homo sapiens, Comparative Toxicogenomics Database, MeSH C000604219

NVP-BHG712 results in decreased expression of mRNA:
- AR, CDC25C, FKBP5, KLK3, NKX3-1, PLK1, UBE2C (PMID 32184358)

NVP-BHG712 results in decreased expression of protein:
- AR, CDC25C, KLK3, MKI67, MYC, PLK1 (PMID 32184358)

NVP-BHG712 results in increased cleavage of protein:
- CASP3, PARP1 (PMID 32184358)

NVP-BHG712 results in decreased expression of protein alternative form:
- AR (PMID 32184358)

Interactions in context:
- [enzalutamide co-treated with NVP-BHG712] results in decreased expression of AR mRNA (PMID 32184358)
- [enzalutamide co-treated with NVP-BHG712] results in decreased expression of AR mRNA alternative form (PMID 32184358)
- [enzalutamide co-treated with NVP-BHG712] results in decreased expression of AR protein (PMID 32184358)
- [enzalutamide co-treated with NVP-BHG712] results in decreased expression of AR protein alternative form (PMID 32184358)
- NVP-BHG712 inhibits the reaction [EPHB2 protein modified form results in increased expression of AR protein] (PMID 32184358)
- enzalutamide promotes the reaction [NVP-BHG712 results in increased cleavage of CASP3 protein] (PMID 32184358)
- [enzalutamide co-treated with NVP-BHG712] results in decreased expression of CDC25C mRNA (PMID 32184358)
- [enzalutamide co-treated with NVP-BHG712] results in decreased expression of CDC25C protein (PMID 32184358)
- NVP-BHG712 inhibits the reaction [EFNB2 protein modified form results in increased phosphorylation of EPHB4 protein] (PMID 32184358)
- NVP-BHG712 affects the reaction [EPHB2 protein modified form results in increased expression of MYC protein] (PMID 32184358)
- [enzalutamide co-treated with NVP-BHG712] results in decreased expression of FKBP5 mRNA (PMID 32184358)
- enzalutamide promotes the reaction [NVP-BHG712 results in decreased expression of FKBP5 mRNA] (PMID 32184358)
- NVP-BHG712 promotes the reaction [enzalutamide results in decreased expression of FKBP5 mRNA] (PMID 32184358)
- [enzalutamide co-treated with NVP-BHG712] results in decreased expression of KLK3 mRNA (PMID 32184358)
- [enzalutamide co-treated with NVP-BHG712] results in decreased expression of KLK3 protein (PMID 32184358)
- enzalutamide promotes the reaction [NVP-BHG712 results in decreased expression of KLK3 mRNA] (PMID 32184358)
- enzalutamide promotes the reaction [NVP-BHG712 results in decreased expression of KLK3 protein] (PMID 32184358)
- NVP-BHG712 promotes the reaction [enzalutamide results in decreased expression of KLK3 protein] (PMID 32184358)
- enzalutamide promotes the reaction [NVP-BHG712 results in decreased expression of MKI67 protein] (PMID 32184358)
- [enzalutamide co-treated with NVP-BHG712] results in decreased expression of MYC protein (PMID 32184358)
- enzalutamide promotes the reaction [NVP-BHG712 results in decreased expression of MYC protein] (PMID 32184358)
- enzalutamide promotes the reaction [NVP-BHG712 results in decreased expression of NKX3-1 mRNA] (PMID 32184358)
- NVP-BHG712 promotes the reaction [enzalutamide results in decreased expression of NKX3-1 mRNA] (PMID 32184358)
- enzalutamide promotes the reaction [NVP-BHG712 results in increased cleavage of PARP1 protein] (PMID 32184358)
- [enzalutamide co-treated with NVP-BHG712] results in decreased expression of PLK1 mRNA (PMID 32184358)
- [enzalutamide co-treated with NVP-BHG712] results in decreased expression of PLK1 protein (PMID 32184358)
- enzalutamide promotes the reaction [NVP-BHG712 results in decreased expression of PLK1 mRNA] (PMID 32184358)
- [enzalutamide co-treated with NVP-BHG712] results in decreased expression of UBE2C mRNA (PMID 32184358)

Effects on cell and tissue processes:
- [NVP-BHG712 co-treated with enzalutamide] results in increased apoptotic process, in Prostate, Cell Line, Tumor (PMID 32184358)
- enzalutamide promotes the reaction [NVP-BHG712 results in decreased cell growth], in Prostate, Cell Line, Tumor (PMID 32184358)
- [NVP-BHG712 co-treated with enzalutamide] results in decreased cell growth, in Prostate, Cell Line, Tumor (PMID 32184358)
- NVP-BHG712 promotes the reaction [enzalutamide results in decreased cell growth], in Prostate, Cell Line, Tumor (PMID 32184358)
- NVP-BHG712 results in decreased cell growth, in Prostate, Cell Line, Tumor (PMID 32184358)
- NVP-BHG712 promotes the reaction [Homoharringtonine results in decreased cell population proliferation], in Colon, Cell Line, Tumor (PMID 31726078)
- enzalutamide promotes the reaction [NVP-BHG712 results in decreased cellular metabolic process], in Prostate, Cell Line, Tumor (PMID 32184358)
- NVP-BHG712 promotes the reaction [enzalutamide results in decreased cellular metabolic process], in Prostate, Cell Line, Tumor (PMID 32184358)
- NVP-BHG712 results in decreased cellular metabolic process, in Prostate, Cell Line, Tumor (PMID 32184358)
